# CRY2-TIM complex

Organism: Homo sapiens
Source: CORUM
Cell line: HEK293T cells
Purification: anti tag coimmunoprecipitation
Reference: PMID 15798197

Subunits (2):
- TIMELESS (timeless circadian regulator): Protein timeless homolog
- CRY2 (cryptochrome circadian regulator 2): Cryptochrome-2

Functions: circadian rhythm
